MNXR205994: reaction in the MetaNetX namespace

Reaction: 1-Arachidonoylglycerol + R total = diglyceride + H2O
Not balanced or not checked.

The same reaction in each source database:
- VMH LPS7e: Water + diglyceride => h + R total + 1-Arachidonoyl Glycerol
